Candidate Homo sapiens genes, from OCR of the figure and alias matching: BDNF, EGF, NGF, IGF1, IGF2, EGFR, IGF1R, IGF2R

Caption: Neurotrophins and their effect on angiogenesis and neurogenesis in the skin. Brain-derived neurotrophic factor (BDNF) binds to two receptors—tropomyosin receptor kinase B (trkB) or the neurotrophin receptor, p75NTR. BDNF preferentially binds to a P75 NTR-sortilin complex. TrkB can activate various intracellular pathways, such as the protein kinase C (PKC). Nerve growth factor (NGF), growth differentiation factor-11 (GDF11) and growth differentiation factor-15 (GDF15) act on neurogenesis and angiogenesis through the TGF-β/Smad2/3 signaling pathway. Insulin and insulin-like GFs (IGFs) bind to membrane receptors: type I (IGF-1R), type II (IGF-2R), insulin receptor (IR) targeting MAPK and PI3K. Bioavailability of the IGFs is regulated by specific binding proteins (IGFBPs). IGFs affect multiple signaling cascades through reactive oxygen species (ROS) metabolism and the critical regulator of inflammation NLRP3. P27Kip1 is a key regulator of cell growth arrest and IL-23 expression in keratinocytes is associated with inflammation. Epidermal growth factor receptor (EGFR) and its ligands (EGFR) stimulate the AKT/PI3K pathway. Tumor necrosis factor-α (TNF-α) induces activation of the nuclear factor-kappa B (NF-κB) signaling pathway limited by GDF11.
Paper: Anti-Aging Effects of GDF11 on Skin. Luc Rochette, et al. Int J Mol Sci. 2020 Apr;21(7):2598. PMC7177281, F1
Pathway figure: Neurotrophins and their effect on angiogenesis and neurogenesis in the skin
